induction of apoptosis through dr3 and dr4/5 death receptors
Signed pathway graph from BioCarta. Organism: Homo sapiens.
Genes (17): ACTA1, BID, CAD, CASP3, CASP6, CASP7, DFFB, FADD, GAS2, LMNA, MAP3K14, PARP1, SPTAN1, TNFSF10, TNFSF12, TRADD, TRAF2

- PARP1 activates or gives rise to (+) ADPRT (cleaved) 0-0
- PARP1 promotes (+) DNA repair (process)
- ACTA1 activates or gives rise to (+) ACTA1 (cleaved) 0-0
- CASP3 activates or gives rise to (+) CASP3 0-0
- CASP6 activates or gives rise to (+) CASP6 0-0
- CASP7 activates or gives rise to (+) CASP7 0-0
- DFFB promotes (+) degradation (process)
- GAS2 activates or gives rise to (+) GAS2 (cleaved) 0-0
- ICAD/CAD promotes (+) degradation (process)
- LMNA activates or gives rise to (+) LMNA (cleaved) 0-0
- SPTAN1 activates or gives rise to (+) SPTAN1 (cleaved) 0-0
- DR4/5/Caspase 8/Caspase 10/APO-2L is a complex of DR4/5/Caspase 8/Caspase 10, TNFSF10
- DR4/5/Caspase 8/Caspase 10/APO-2L activates or gives rise to (+) CASP3 0-0; BID
- DR3/TRADD/FADD/TRAF2/RIP/Caspase 8/Caspase 10/APO-3L is a complex of DR3/TRADD/FADD/TRAF2/RIP/Caspase 8/Caspase 10, TNFSF12
- DR3/TRADD/FADD/TRAF2/RIP/Caspase 8/Caspase 10/APO-3L activates or gives rise to (+) CASP3 0-0; MAP3K14; BID
- CASP3 0-0 activates or gives rise to (+) GAS2 (cleaved) 0-0; ACTA1 (cleaved) 0-0; CASP6 0-0; CASP7 0-0; SPTAN1 (cleaved) 0-0
- CASP3 0-0 promotes (+) degradation (process)
- SPTAN1 (cleaved) 0-0 promotes (+) apoptosis (process)
- CASP7 0-0 activates or gives rise to (+) ADPRT (cleaved) 0-0
- CASP6 0-0 activates or gives rise to (+) LMNA (cleaved) 0-0
- LMNA (cleaved) 0-0 promotes (+) apoptosis (process)
- ACTA1 (cleaved) 0-0 promotes (+) apoptosis (process)
- GAS2 (cleaved) 0-0 promotes (+) apoptosis (process)